MNXR203947: reaction in the MetaNetX namespace

Reaction: 3-Hydroxyibuprofen (MNXM1368351) [side 1] = 3-Hydroxyibuprofen (MNXM1368351) [side 2]
Mass and charge balanced. Transport between compartments.

The same reaction in each source database:
- VMH 3HIBUP_Sitr: 3-hydroxy S-ibuprofen [endoplasmic reticulum] => 3-hydroxy S-ibuprofen [cytosol]
- VMH 3HIBUP_Ste: 3-hydroxy S-ibuprofen [cytosol] => 3-hydroxy S-ibuprofen [extracellular]
- VMH 3HIBUP_Stepp: 3-hydroxy S-ibuprofen [cytosol] => 3-hydroxy S-ibuprofen [periplasm]
- VMH 3HIBUP_Stex: 3-hydroxy S-ibuprofen [extracellular] => 3-hydroxy S-ibuprofen [periplasm]
- VMH 3HIBUP_Sthv: 3-hydroxy S-ibuprofen [cytosol] => 3-hydroxy S-ibuprofen [extracellular]
